Glycolysis in Erwinia tasmaniensis (strain DSM 17950 / CFBP 7177 / CIP 109463 / NCPPB 4357 / Et1/99)

Class: Carbohydrate degradation

Sub-pathway: D-glyceraldehyde 3-phosphate and glycerone phosphate from D-glucose
Step 2 of 4: Glucose-6-phosphate isomerase, gene pgi (ETA_31110), UniProt B2VKB1, EC 5.3.1.9
  alpha-D-glucose 6-phosphate = beta-D-fructose 6-phosphate [RHEA:11816]
  Location: Cytoplasm
  Function: Catalyzes the reversible isomerization of glucose-6-phosphate to fructose-6-phosphate.
  Evidence for the pathway: by sequence model
Step 3 of 4: ATP-dependent 6-phosphofructokinase, gene pfkA (ETA_00980), UniProt B2VF62, EC 2.7.1.11
  beta-D-fructose 6-phosphate + ATP = beta-D-fructose 1,6-bisphosphate + ADP + H(+) [RHEA:16109]
  Cofactors: Mg(2+)
  Regulation: Allosterically activated by ADP and other diphosphonucleosides, and allosterically inhibited by phosphoenolpyruvate.
  Location: Cytoplasm
  Evidence for the pathway: by sequence model

Sub-pathway: D-glyceraldehyde 3-phosphate from glycerone phosphate
Step 1 of 1: Triosephosphate isomerase, gene tpiA (ETA_01060), UniProt B2VF53, EC 5.3.1.1
  D-glyceraldehyde 3-phosphate = dihydroxyacetone phosphate [RHEA:18585]
  Location: Cytoplasm
  Function: Involved in the gluconeogenesis. Catalyzes stereospecifically the conversion of dihydroxyacetone phosphate (DHAP) to D-glyceraldehyde-3-phosphate (G3P).
  Evidence for the pathway: by sequence model

Sub-pathway: pyruvate from D-glyceraldehyde 3-phosphate
Step 2 of 5: Phosphoglycerate kinase, gene pgk (ETA_28140), UniProt B2VF23, EC 2.7.2.3
  (2R)-3-phosphoglycerate + ATP = (2R)-3-phospho-glyceroyl phosphate + ADP [RHEA:14801]
  Location: Cytoplasm
  Evidence for the pathway: by sequence model
Step 3 of 5: 2,3-bisphosphoglycerate-dependent phosphoglycerate mutase, gene gpmA (ETA_22810), UniProt B2VBS6, EC 5.4.2.11
  (2R)-2-phosphoglycerate = (2R)-3-phosphoglycerate [RHEA:15901]
  Function: Catalyzes the interconversion of 2-phosphoglycerate and 3-phosphoglycerate.
  Evidence for the pathway: by sequence model
Step 3 of 5: Probable phosphoglycerate mutase GpmB, gene gpmB (ETA_06930), UniProt B2VH13, EC 5.4.2.-
  (2R)-2-phosphoglycerate = (2R)-3-phosphoglycerate [RHEA:15901]
  Evidence for the pathway: by sequence model
Step 4 of 5: Enolase, gene eno (ETA_27200), UniProt B2VFY8, EC 4.2.1.11
  (2R)-2-phosphoglycerate = phosphoenolpyruvate + H2O [RHEA:10164]
  Cofactors: Mg(2+)
  Location: Cytoplasm. Secreted. Cell surface
  Evidence for the pathway: by sequence model
